Pathway figure: New perspectives on the treatment of hidradenitis suppurativa
Paper: New perspectives on the treatment of hidradenitis suppurativa. Victoria Amat-Samaranch, et al. Ther Adv Chronic Dis. 2021;12:20406223211055920. PMC8613896, F2
Possible Homo sapiens genes, matched automatically to the figure's text: CXCL8, CXCL11, NLRP3, CCL2, CCL20, TNF, CXCL1, CXCL6

Caption: Early stage HS: The first event in HS lesions is hyperkeratosis and hyperplasia of the infundibular epithelium (1), produced by chronic friction, genetic predisposition, and environmental factors. This leads to follicular ‘plugging’, follicular dilatation (2), and eventual rupture (3). Bacteria and cellular debris including pathogen- and damage-associated molecular patterns (PAMPs and DAMPs) are released to the dermis initiating an innate immune response when recognized by TLRs. PAMPs and DAMPs activate the inflammasome response involving the NOD-like receptor protein 3 (NLRP3) in macrophages and neutrophils with subsequent activation of caspase-1 and activation of proinflammatory cytokines such as IL-1β. IL-1β provokes the production of chemokines by fibroblasts (CXCL1 and CXCL6) that will mainly attract neutrophils. TNF-α, secreted by macrophages and dendritic cells, induces the production by keratinocytes of a wide range of chemokines (CXCL8, CXCL11, CCL20, and CCL2), which attract neutrophils, subsets of T cells, and monocytes into the skin. Activated dendritic cells, through the production of IL-23 and IL-12, promote polarization of CD4+ T cells toward Th17 and Th1 cells, respectively. Activation of the complement pathway contributes to neutrophil activation and recruitment by C3a and C5a.
